PIK3C2B (Homo sapiens): relations recorded in NCI Pathway Interaction Database
Pathway Commons derived these pairs by rule from the database's reactions. Any PMIDs belong to those reactions, and may not test the pair.

PIK3C2B catalyses a step that follows the step catalysed by PIP5K1A [PMID 8632828, 9043658, 9211928, 9660759, 10231032, 10358929 and 3 more]; PIP5K1B [PMID 8632828, 9043658, 9211928, 9660759, 10231032, 10358929 and 8 more]; PIP5K1C [PMID 8632828, 9043658, 9211928, 9660759, 10231032, 10358929 and 8 more]; PITPNA [PMID 10551845, 16244667].